RHEA:43624: 2-aminomalonate semialdehyde + H(+) = aminoacetaldehyde + CO2

Left side:
- 2-aminomalonate semialdehyde [L-3-oxoalanine zwitterion]: CHEBI:77662; formula C3H5NO3, charge 0; SMILES [NH3+][C@@H](C=O)C(=O)[O-]
- H(+) [hydron]: CHEBI:15378; formula H, charge 1; SMILES [H+]
Right side:
- aminoacetaldehyde [ammonioacetaldehyde]: CHEBI:58213; formula C2H6NO, charge 1; SMILES [NH3+]CC=O
- CO2 [carbon dioxide]: CHEBI:16526; formula CO2, charge 0; SMILES O=C=O
Reaction SMILES (left to right): [H]C(=O)[C@H]([NH3+])C(=O)[O-].[H+]>>[NH3+]CC=O.O=C=O
Status: approved, chemically balanced.
Cross-references: EcoCyc RXN-16002; MetaCyc RXN-16002; KEGG R06830
Comment: This reaction can occur spontaneously. RHEA:43624 part of RHEA:43628. RHEA:43624 part of RHEA:43620.

Literature: PMID:9028042, PMID:12092831
